omega-Hydroxyphylloquinone (cpd31365) in ModelSEED biochemistry

formula C31H46O3, charge 0, mass 466.3447; SMILES CC1=C(C/C=C(\C)CCCC(C)CCCC(C)CCCC(C)CO)C(=O)c2ccccc2C1=O; InChIKey RYJLHGDNDDQPAO-LYBHJNIJSA-N

KEGG C20806; MetaCyc CPD-16628

Formed in:
- NADPH + O2 + H+ + Vitamin K1 => H2O + NADP + omega-Hydroxyphylloquinone (rxn40462, EC 1.14.13.194)
- O2 + Vitamin K1 + Reduced flavin <=> H2O + H+ + Flavin + omega-Hydroxyphylloquinone (rxn47018)
Consumed in:
- O2 + Reduced flavin + omega-Hydroxyphylloquinone <=> 2 H2O + H+ + Flavin + omega-oxophylloquinone (rxn44300)